Type: protein
Organism: Homo sapiens

Curated causal relations that act on it:
- EGR1 (Early growth response protein 1) increases the expression of [this protein] by transcriptional regulation (indirect).
  Evidence (PMID 21983014; Homo sapiens): In conclusion we demonstrated that treatment of HeLa cells with DMC leads to an enhanced formation of a complex consisting of NF-κB and HDAC1 that binds to the EGR1 promoter resulting in downregulation of EGR1 expression which plays a major role for transcriptional inhibition of mGPES-1 expression. EGR1 downregulation seems to be the major effect of DMC leading to transcriptional inhibition of mPGES-1
- 2,5-dimethylcelecoxib (chemical) down-regulates the activity of [this protein] by post transcriptional regulation.
  Evidence (PMID 21983014; Homo sapiens, HeLa cell): Dimethylcelecoxib, a non-COX-2 inhibiting derivative of celecoxib, inhibits PGE2 synthesis by transcriptional inhibition of mPGES-1.

Regulated entity: PTGES
Identifier: O14684
Protein name: Prostaglandin E synthase